iEC1364_W: Histidine metabolism
Organism: Escherichia coli W
10 reactions and 9 genes.
The model file names no subsystems; reactions are grouped by the subsystem or pathway that their identifiers have in BiGG, VMH, KEGG or MetaCyc, so a group may be only a fragment of its pathway.

- ATP + Alpha-D-Ribose 5-phosphate <-> AMP + H+ + 5-Phospho-alpha-D-ribose 1-diphosphate in the cytosol. Phosphoribosylpyrophosphate synthetase (EC 2.7.6.1), encoded by prs [ECW_m1293].
- ATP + 5-Phospho-alpha-D-ribose 1-diphosphate -> Diphosphate + 1-(5-Phosphoribosyl)-ATP in the cytosol. ATP phosphoribosyltransferase (EC 2.4.2.17), encoded by hisG [ECW_m2179].
- H2O + 1-(5-Phosphoribosyl)-ATP -> H+ + Diphosphate + 1-(5-Phosphoribosyl)-AMP in the cytosol. Phosphoribosyl-ATP pyrophosphatase (EC 3.6.1.31), encoded by hisI [ECW_m2186].
- H2O + 1-(5-Phosphoribosyl)-AMP -> 1-(5-Phosphoribosyl)-5-[(5-phosphoribosylamino)methylideneamino]imidazole-4-carboxamide in the cytosol. Phosphoribosyl-AMP cyclohydrolase (EC 3.5.4.19), encoded by hisI [ECW_m2186].
- 1-(5-Phosphoribosyl)-5-[(5-phosphoribosylamino)methylideneamino]imidazole-4-carboxamide <-> 5-[(5-phospho-1-deoxyribulos-1-ylamino)methylideneamino]-1-(5-phosphoribosyl)imidazole-4-carboxamide in the cytosol. 1-(5-phosphoribosyl)-5-[(5-phosphoribosylamino)methylideneamino)imidazole-4-carboxamide isomerase (EC 5.3.1.16), encoded by hisA [ECW_m2184].
- L-Glutamine + 5-[(5-phospho-1-deoxyribulos-1-ylamino)methylideneamino]-1-(5-phosphoribosyl)imidazole-4-carboxamide -> 5-Amino-1-(5-Phospho-D-ribosyl)imidazole-4-carboxamide + D-erythro-1-(Imidazol-4-yl)glycerol 3-phosphate + L-Glutamate + H+ in the cytosol. Imidazole-glycerol-3-phosphate synthase (EC 4.1.3.-, 2.4.2.-), encoded by hisH [ECW_m2183] and hisF [ECW_m2185].
- D-erythro-1-(Imidazol-4-yl)glycerol 3-phosphate -> H2O + 3-(Imidazol-4-yl)-2-oxopropyl phosphate in the cytosol. Imidazoleglycerol-phosphate dehydratase (EC 4.2.1.19), encoded by hisB [ECW_m2182].
- L-Glutamate + 3-(Imidazol-4-yl)-2-oxopropyl phosphate -> 2-Oxoglutarate + L-Histidinol phosphate in the cytosol. Histidinol-phosphate transaminase (EC 2.6.1.9), encoded by hisC [ECW_m2181].
- H2O + L-Histidinol phosphate -> L-Histidinol + Phosphate in the cytosol. Histidinol-phosphatase (EC 3.1.3.15), encoded by hisB [ECW_m2182].
- H2O + L-Histidinol + 2 NAD+ -> 3 H+ + L-Histidine + 2 NADH in the cytosol. Histidinol dehydrogenase (EC 1.1.1.23), encoded by hisD [ECW_m2180].

Genes: hisG, hisD, hisB, hisC, hisH, hisF, hisI, hisA, prs